Candidate Homo sapiens genes, from OCR of the figure and alias matching: FAS, BAX, FADD, BID, TNF
Candidate Mus musculus genes, from OCR of the figure and alias matching: Pd, Ad, Casp9, Fas, Bax, Fadd, Casp8, Bid, Tnf, Casp3, Casp12

Caption: Two prototypical apoptotic pathways (extrinsic and intrinsic) initiated by separate events converge at a common place to execute apoptosis. Main associations of these apoptotic pathways to the neurodegenerative disorders AD, PD, HD as well as SZ are indicated. Death receptor pathways triggered by binding of death receptors by their ligands (tumor necrosis factor (TNF, FasL) that results in receptor clustering and recruitment of adaptor proteins, leading to the activation of initiator caspase-8. The intrinsic pathway responds to a variety of cellular stress signals that act on mitochondria to cause leakage of pro-apoptotic effectors like cytochrome c and apoptosis-inducing factor (AIF). Cytochrome c binds to Apaf-1 in the presence of ATP to form the “apoptosome”, which subsequently recruits and activates initiator pro-caspase-9. AIF translocates to the nucleus to cause high molecular weight DNA fragmentation in a caspase-independent manner. Both pathways activate effector caspases-3 and -7. Endoplasmic reticulum stress causes the activation and release of caspase-12, leading to apoptotic cell death. AIF, apoptosis-inducing factor; AD, Alzheimer’s disease; ALS, amyotrophic lateral sclerosis; Apaf, apoptotic protease activating factor; Bak, Bcl-2 homologous antagonist killer; Bax, Bcl-2 associated X protein; Bcl, B-cell lymphoma; Bid, BH3 interacting domain death agonist; Casp, caspase; CytC, cytochrome c; FADD, Fas-associated-death-domain protein; FAS, cysteine-rich transmembrane protein CD95; HD, Huntington’s disease; PD, Parkinson’s disease; SZ, schizophrenia; tBid, truncated Bid; TNF, tumor necrosis factor.
Paper: Systematic Review of the Therapeutic Role of Apoptotic Inhibitors in Neurodegeneration and Their Potential Use in Schizophrenia. Constanza Morén, et al. Antioxidants (Basel). 2022 Nov;11(11):2275. PMC9686909, F2
Pathway figure: Systematic Review of the Therapeutic Role of Apoptotic Inhibitors in Neurodegeneration and Their Potential Use in Schizophrenia
